Curated chemical-gene interactions, Comparative Toxicogenomics Database
Organism: Homo sapiens

Effects on cell and tissue processes:
- the compound affects the reaction [Cotinine affects cellular metabolic process], in Urinary Bladder, Cell Line, Tumor (PMID 31678612)

Compound: 1-(9-methyl-9-azabicyclo(3.3.1)non-3-yl)-1,3-dihydro-2H-indol-2-one (MeSH C554514)
